Indoprofen
organism not stated, Comparative Toxicogenomics Database, MeSH D007216

Indoprofen affects the splicing of mRNA:
- SMN2 (PMID 21819082)
